3beta-hydroxyandrost-5-en-17-one + reduced [NADPH--hemoprotein reductase] + O2 = 3beta,16alpha-dihydroxy-androst-5-en-17-one + oxidized [NADPH--hemoprotein reductase] + H2O + H(+)
Rhea reaction RHEA:47220

Left side:
- 3beta-hydroxyandrost-5-en-17-one [dehydroepiandrosterone]: CHEBI:28689; formula C19H28O2, charge 0; SMILES C[C@]12CC[C@H](O)CC1=CC[C@@H]1[C@@H]2CC[C@]2(C)C(=O)CC[C@@H]12
- reduced [NADPH--hemoprotein reductase]: GENERIC:11964; reactive part FMNH2 (CHEBI:57618)
- O2 [dioxygen]: CHEBI:15379; formula O2, charge 0; SMILES O=O
Right side:
- 3beta,16alpha-dihydroxy-androst-5-en-17-one [16α-hydroxydehydroepiandrosterone]: CHEBI:27771; formula C19H28O3, charge 0; SMILES C[C@]12CC[C@H](O)CC1=CC[C@@H]1[C@@H]2CC[C@]2(C)C(=O)[C@H](O)C[C@@H]12
- oxidized [NADPH--hemoprotein reductase]: GENERIC:11965; reactive part FMN (CHEBI:58210)
- H2O [water]: CHEBI:15377; formula H2O, charge 0; SMILES O
- H(+) [hydron]: CHEBI:15378; formula H, charge 1; SMILES [H+]
Reaction SMILES (left to right): [H][C@@]12CC=C3C[C@@H](O)CC[C@]3(C)[C@@]1([H])CC[C@]1(C)C(=O)CC[C@@]21[H].CC1=C(C)C=C2C(=C1)NC1=C(NC(=O)NC1=O)N2C[C@H](O)[C@H](O)[C@H](O)COP(=O)([O-])[O-].O=O>>[H][C@@]12C/C=C3/C[C@@H](O)CC[C@]3(C)[C@@]1([H])CC[C@]1(C)C(=O)[C@H](O)C[C@@]21[H].CC1=C(C)C=C2C(=C1)/N=C1/C(=O)[N-]C(=O)N=C1N2C[C@H](O)[C@H](O)[C@H](O)COP(=O)([O-])[O-].[H]O[H].[H+]
Status: approved, chemically balanced.

Enzymes curated in Swiss-Prot (18 proteins, 17 organisms):
- Homo sapiens (Human): CYP17A1, Steroid 17-alpha-hydroxylase/17,20 lyase (P05093; physiological direction left-to-right; experimental; PMID:27339894); CYP3A7, Cytochrome P450 3A7 (P24462; physiological direction left-to-right; experimental; PMID:17178770, PMID:9555064)
- Bison bison (American bison) (Bos bison): CYP17A1, Steroid 17-alpha-hydroxylase/17,20 lyase (Q9GMC7; physiological direction left-to-right; by similarity)
- Bos taurus (Bovine): CYP17A1, Steroid 17-alpha-hydroxylase/17,20 lyase (P05185; physiological direction left-to-right; by similarity)
- Capra hircus (Goat): CYP17A1, Steroid 17-alpha-hydroxylase/17,20 lyase (Q9N0U7; physiological direction left-to-right; by similarity)
- Cavia porcellus (Guinea pig): CYP17A1, Steroid 17-alpha-hydroxylase/17,20 lyase (Q64410; physiological direction left-to-right; by similarity)
- Equus caballus (Horse): CYP17A1, Steroid 17-alpha-hydroxylase/17,20 lyase (Q95328; physiological direction left-to-right; by similarity)
- Felis catus (Cat) (Felis silvestris catus): CYP17A1, Steroid 17-alpha-hydroxylase/17,20 lyase (Q9GMC8; physiological direction left-to-right; by similarity)
- Macaca fascicularis (Crab-eating macaque) (Cynomolgus monkey): CYP17A1, Steroid 17-alpha-hydroxylase/17,20 lyase (Q2XVA1; physiological direction left-to-right; by similarity)
- Macaca mulatta (Rhesus macaque): CYP17A1, Steroid 17-alpha-hydroxylase/17,20 lyase (Q8HYM9; physiological direction left-to-right; by similarity)
- Mesocricetus auratus (Golden hamster): CYP17A1, Steroid 17-alpha-hydroxylase/17,20 lyase (P70687; physiological direction left-to-right; by similarity)
- Mus musculus (Mouse): Cyp17a1, Steroid 17-alpha-hydroxylase/17,20 lyase (P27786; physiological direction left-to-right; by similarity)
- Ovis aries (Sheep): CYP17A1, Steroid 17-alpha-hydroxylase/17,20 lyase (Q29497; physiological direction left-to-right; by similarity)
- Pan troglodytes (Chimpanzee): CYP17A1, Steroid 17-alpha-hydroxylase/17,20 lyase (Q8HYN1; physiological direction left-to-right; by similarity)
- Papio cynocephalus (Yellow baboon): CYP17A1, Steroid 17-alpha-hydroxylase/17,20 lyase (Q8HYN0; physiological direction left-to-right; by similarity)
- Peromyscus leucopus (White-footed mouse): Cyp17a1, Steroid 17-alpha-hydroxylase/17,20 lyase (Q91Z85; physiological direction left-to-right; by similarity)
- Rattus norvegicus (Rat): Cyp17a1, Steroid 17-alpha-hydroxylase/17,20 lyase (P11715; physiological direction left-to-right; by similarity)
- Sus scrofa (Pig): CYP17A1, Steroid 17-alpha-hydroxylase/17,20 lyase (P19100; physiological direction left-to-right; by similarity)

Literature: PMID:9555064, PMID:17178770, PMID:27339894
